an ultra-long-chain omega-hydroxyceramide (cpd45323) in ModelSEED biochemistry

formula C30H60NO4R2, charge 0; SMILES *[C@@H](O)[C@H](CO)NC(=O)CCCCCCCCCCCCCCCCCCCCCCCCCC*O

Synonyms: an omega-OH ULC-ceramide; an omega-hydroxylated ULC-ceramide; an omega-hydroxylated ultra-long-chain ceramide

MetaCyc Omega-OH-UCL-Ceramides

Formed in:
- Sphingoids + an ultra-long-chain omega-hydroxy fatty acyl-CoA <=> CoA + H+ + an ultra-long-chain omega-hydroxyceramide (rxn60658)
Consumed in:
- Triglyceride + an ultra-long-chain omega-hydroxyceramide <=> Diacylglycerides + an acylceramide (rxn60672)